Diagram illustrates the hypothesis that TP53INP2 modulates cell migration, invasion, and EMT via the GSK-3B/Beta-catenin/Snail1 pathway in bladder cancer.Abbreviation: EMT, epithelial-to-mesenchymal transition
TP53INP2 Modulates Epithelial-to-Mesenchymal Transition via the GSK-3β/β-Catenin/Snail1 Pathway in Bladder Cancer Cells. Zhengtao Zhou, et al. Onco Targets Ther. 2020;13:9587-9597. PMC7532081, F6

The diagram illustrates the hypothesis that TP53INP2 modulates cell migration, invasion, and EMT via the GSK-3β/β-catenin/Snail1 pathway in bladder cancer.Abbreviation: EMT, epithelial-to-mesenchymal transition.

Candidate Homo sapiens genes, from OCR of the figure and alias matching: TP53INP2, GSK3B, CTNNB1
